ModelSEED biochemistry: EC 1.20.98

1 reactions.

H2O + Arsenite + Oxidized azurin <=> 3 H+ + Arsenate + Reduced azurin
  arsenite:azurin oxidoreductase, rxn06963; EC 1.20.98.1; not balanced as written (CI:1)